S100B (S100 calcium binding protein B)
Signalling relations curated in SPIKE. Organism: Homo sapiens.

- Upstream: NFIA regulates (effect not stated) S100B by transcription regulation [Amemiya 1992, PMID 1321139]
- Interacts with: S100A1 (IP) [PMID 16189514]; TP53 (IP) [PMID 16713569]; S100B [PMID 17660747]; S100B [PMID 17660747]; S100A11 (IP) [PMID 16189514]; PGM1 (IP) [PMID 16189514]; NDRG1 (IP) [PMID 16189514]; S100A6 (IP) [PMID 16189514]; ANXA6 (IP) [PMID 16189514]; CACYBP (IP) [PMID 16189514]; GFAP (IP) [PMID 16189514]; AGER [PMID 17660747]